Regulated entity: NPY2R
Type: protein
Organism: Homo sapiens
Identifier: P49146
Protein name: Neuropeptide Y receptor type 2

Curated causal relations that act on it:
1. NPY (Pro-neuropeptide Y) up-regulates NPY2R by binding.
  Evidence (PMID 9549761; Homo sapiens): Analogs of npy and pyy have been synthesized that contain a proline residue in position 34 of the molecule, i.e., [leu31, pro34]npy (fuhlendorff et al., 1990) or [pro34]pyy (grandt et al., 1994b), and are much more potent at y1 than y2receptors.